Zur regulon
Photobacterium profundum SS9, RegPrecise 3

Biological process: Zinc homeostasis
Effector: Zinc ion, (Zn2+)
Regulator family: FUR
Regulator locus tag: PBPRA3326
Regulog: Zur - Vibrionales
Regulator type: Transcription factor
Regulation mode: repressor
Size: 10 genes in 4 operons
Method: comparative genomics reconstruction; positions are relative to the first gene's start codon

Regulated operons:
Operon znuC-znuB
  Site: GTGATGTTATAATATAACACCTT at -55 (score 6)
  znuC (PBPRA1054): Zinc ABC transporter, ATP-binding protein ZnuC
  znuB (PBPRA1053): Zinc ABC transporter, inner membrane permease protein ZnuB
Operon znuA-znuA
  Site: AAGGTGTTATATTATAACATCAC at 24 (score 5.6)
  znuA (PBPRA1055): Zinc ABC transporter, periplasmic-binding protein ZnuA
  znuA (PBPRA1056): Zinc ABC transporter, periplasmic-binding protein ZnuA
Operon VC2551-zbp
  Site: GTAATGTTATATTATTACATTAC at -25 (score 6.2)
  VC2551 (PBPRA0375): hypothetical protein
  zbp (PBPRA0374): Predicted zinc-binding protein
Operon zbp-VV1_0719-VC2554-VC2555
  Site: GTAATGTTATATTATTACATTAC at -376 (score 6.2)
  zbp (PBPRA0374): Predicted zinc-binding protein
  VV1_0719 (PBPRA0373): ABC-type antimicrobial peptide transport system, ATPase component
  VC2554 (PBPRA0372): ABC-type antimicrobial peptide transport system, permease component
  VC2555 (PBPRA0371): FIG003461: hypothetical protein
